# sterigmatocystin biosynthesis cytochrome P450 monooxygenase
KEGG ortholog K24438
Symbol: AFLN, STCS, CYP59A1

Reactions catalysed:
* Versicolorin B <=> Dihydrodemethylsterigmatocystin (R10480)
* Versicolorin A <=> 6-Demethylsterigmatocystin (R10481)

Pathways:
* Aflatoxin biosynthesis (map00254)
* Metabolic pathways (map01100)
* Biosynthesis of secondary metabolites (map01110)

Modules:
* Aflatoxin biosynthesis, malonyl-CoA => aflatoxin B1 (M00937)

Functional classification:
* KEGG Orthology (KO) > Brite Hierarchies > Protein families: metabolism > Cytochrome P450
* Cytochrome P450 > Cytochrome P450, fungi type > CYP59 family

Cross-references:
* COG: COG2124

References:
* Keller NP et al. stcS, a putative P-450 monooxygenase, is required for the conversion of versicolorin A to sterigmatocystin in Aspergillus nidulans. Appl Environ Microbiol 61:3628-32 (1995) PMID:7486998
* Kelly DE et al. The CYPome (Cytochrome P450 complement) of Aspergillus nidulans. Fungal Genet Biol 46 Suppl 1:S53-61 (2009) doi:10.1016/j.fgb.2008.08.010
